Reaction: alpha-D-glucose + 6 O2 = 6 CO2 + 6 H2O
Mass and charge balanced.
Compounds:
- alpha-D-glucose (MNXM1105027; chebi:17925), C6H12O6, charge 0, SMILES OC[C@H]1O[C@H](O)[C@H](O)[C@@H](O)[C@@H]1O
- O2 (MNXM735438; chebi:15379), O2, charge 0, SMILES O=O
- CO2 (MNXM13; chebi:16526), CO2, charge 0, SMILES O=C=O
- H2O (WATER; mnx:WATER), H2O, charge 0, SMILES [H]O[H]

The same reaction in each source database:
- KEGG: 6 CO2 + 6 H2O <=> alpha-D-Glucose + 6 Oxygen

Names: oxygenic photosynthesis

Source identifiers: KEGG R13204
MetaNetX MNXR199228
